Selenocysteinyl-tRNA(Sec) biosynthesis in Desulforamulus reducens (strain ATCC BAA-1160 / DSM 100696 / MI-1) (Desulfotomaculum reducens)

Class: Aminoacyl-tRNA biosynthesis

Sub-pathway: L-seryl-tRNA(Sec) from L-serine and tRNA(Sec)
Step 1 of 1: Serine--tRNA ligase, gene serS (Dred_0015), UniProt A4J0G4, EC 6.1.1.11
  tRNA(Ser) + L-serine + ATP = L-seryl-tRNA(Ser) + AMP + diphosphate + H(+) [RHEA:12292]
  tRNA(Sec) + L-serine + ATP = L-seryl-tRNA(Sec) + AMP + diphosphate + H(+) [RHEA:42580]
  Location: Cytoplasm
  Function: Catalyzes the attachment of serine to tRNA(Ser). Is also able to aminoacylate tRNA(Sec) with serine, to form the misacylated tRNA L-seryl-tRNA(Sec), which will be further converted into selenocysteinyl-tRNA(Sec).
  Evidence for the pathway: by sequence model
